# Synthetic camphor Predicted Metabolism Pathway (SMP0174692, PW176370)

Organism: Homo sapiens
Category: Metabolic

## Summary
Metabolites of Synthetic camphor are predicted with biotransformer.

## Proteins
Cytochrome P450 3A4 (CYP3A4, P08684)

## Compounds and other labels in the diagram
Camphor; Liver

## References
PMID 35536252, PMID 11181494, PMID 3460094, PMID 3267210